BioModels MODEL1912090003: Banerjee2015 - A Mathematical Model to Elucidate BrainTumor Abrogation by Immunotherapywith T11 Target Structure

Publication: PMID 25955428

T11 Target structure (T11TS), a membrane glycoprotein isolated from sheep erythrocytes, reverses the immune suppressed state of brain tumor induced animals by boosting the functional status of the immune cells. This study aims at aiding in the design of more efficacious brain tumor therapies with T11 target structure. We propose a mathematical model for brain tumor (glioma) and the immune system interactions, which aims in designing efficacious brain tumor therapy. The model encompasses considerations of the interactive dynamics of glioma cells, macrophages, cytotoxic T-lymphocytes (CD8(+) T-cells), TGF-β, IFN-γ and the T11TS. The system undergoes sensitivity analysis, that determines which state variables are sensitive to the given parameters and the parameters are estimated from the published data. Computer simulations were used for model verification and validation, which highlight the importance of T11 target structure in brain tumor therapy.

Compartments: compartment (size 1)

Species
- G: initial 857419
- M: initial 943092
- CT: initial 303.397
- TB: initial 9134.33
- IG: initial 0.303397

Reactions
1. Formation of glioma cell: (nothing) => G
   rate = compartment * Function_for_formation_of_glioma_cell(r_1, G, G_max)
2. Eradication of glioma cell: G => (nothing)
   modifiers: M (raises the rate), CT (raises the rate), TB (lowers the rate)
   rate = compartment * Function_for_Eradication_of_glioma_cell(e_1, alpha_1, M, alpha_2, CT, G, k_1, TB)
3. Production of macrophage cell: (nothing) => M
   modifiers: IG, TB
   rate = compartment * Function_for_Production_of_macrophage_cell(r_2, M, M_max, a_1, IG, k_4, e_2, TB)
4. Removal of macrophage cell: M => (nothing)
   modifier: G (raises the rate)
   rate = compartment * Function_for_removal_of_Macrophage(alpha_3, G, k_2, M)
5. Production of CD8+ T cell: (nothing) => CT
   modifiers: G, TB
   rate = compartment * Function_for_Production_of_CD8__T_cell(a_2, G, k_5, TB)
6. Removal of CD8+ T cell: CT => (nothing)
   modifier: G (raises the rate)
   rate = compartment * Function_for_Removal_of_CD8__T_cell(mu_1, CT, alpha_4, G, k_3)
7. Cytokine TGF-B production: (nothing) => TB
   modifier: G (raises the rate)
   rate = compartment * Function_for_Cytokine_TGF_B_production(s_1, b_1, G)
8. Cytokine TGF-beta removal: TB => (nothing)
   rate = compartment * Function_for_Cytokine_TGF_beta_removal(mu_2, TB)
9. Cytokine INF-gamma production: (nothing) => IG
   modifier: CT (raises the rate)
   rate = compartment * Function_for_Cytokine_INF_gamma_production(b_2, CT)
10. Removal of cytokine INF-gamma: IG => (nothing)
   rate = compartment * Function_for_removal_of_cytokine_INF_gamma(mu_3, IG)

Functions
- Function_for_Eradication_of_glioma_cell(e_1, alpha_1, M, alpha_2, CT, G, k_1, TB) = 1 / (TB + e_1) * (alpha_1 * M + alpha_2 * CT) * G / (G + k_1)
- Function_for_removal_of_Macrophage(alpha_3, G, k_2, M) = alpha_3 * G / (G + k_2) * M
- Function_for_formation_of_glioma_cell(r_1, G, G_max) = r_1 * G * (1 - G / G_max)
- Function_for_Production_of_CD8__T_cell(a_2, G, k_5, TB) = a_2 * G / (k_5 + TB)
- Function_for_Production_of_macrophage_cell(r_2, M, M_max, a_1, IG, k_4, e_2, TB) = r_2 * M * (1 - M / M_max) + a_1 * IG / (k_4 + IG) * 1 / (TB + e_2)
- Function_for_removal_of_cytokine_INF_gamma(mu_3, IG) = mu_3 * IG
- Function_for_Cytokine_INF_gamma_production(b2, CT) = b2 * CT
- Function_for_Cytokine_TGF_B_production(s_1, b_1, G) = s_1 + b_1 * G
- Function_for_Removal_of_CD8__T_cell(mu_1, CT, alpha_4, G, k_3) = mu_1 * CT + alpha_4 * G / (G + k_3) * CT
- Function_for_Cytokine_TGF_beta_removal(mu_2, TB) = mu_2 * TB

Parameters
r_1 = 0.01; G_max = 882650; e_1 = 10000; alpha_1 = 1.5; alpha_2 = 0.12; k_1 = 27000; r_2 = 0.3307; M_max = 1e+06; a_1 = 0.1163; k_4 = 10500; e_2 = 10000; alpha_3 = 0.0194
k_2 = 27000; a_2 = 0; k_5 = 2000; mu_1 = 0.0074; alpha_4 = 0.1694; k_3 = 334452; s_1 = 63305; b_1 = 5.7e-06; mu_2 = 6.93; b_2 = 0.000102; mu_3 = 0.102